iEK1008: Beta oxidation of unsaturated fatty acids
Organism: Mycobacterium tuberculosis H37Rv
6 reactions and 67 genes.

1. FAD_14
   CoA + FAD + H2O + NAD+ + Octadecenoyl-CoA (n-C18:1CoA) → Acetyl-CoA + FADH2 + H+ + Hexadecenoyl-CoA (n-C16:1CoA) + NADH  (cytosol)
   Genes: (fadE1 or fadE2 or Rv0215c or fadE4 or fadE5 or fadE6 or fadE7 or fadE9 or fadE10 or fadE12 or fadE13 or mbtN or fadE15 or fadE16 or fadE18 or fadE17 or fadE20 or fadE21 or fadE22 or fadE24 or fadE23 or fadE25 or fadE26 or fadE27 or fadE29 or fadE28 or fadE30 or fadE31 or fadE32 or fadE33 or fadE34 or fadE36 or fadE35 or fadE8 or fadE19) and (echA1 or echA2 or echA3 or echA4 or echA5 or echA7 or echA8 or echA9 or echA11 or echA10 or echA12 or echA13 or echA14 or echA15 or echA16 or echA17 or echA19 or echA20 or echA21 or echA6 or Rv3374 or echA18) and (fadB2 or fadB3 or fadB5 or fadB4) and (fadA2 or fadA3 or fadA5 or fadA6 or fadA4 or Rv0859)

2. FAD_15
   CoA + FAD + Hexadecenoyl-CoA (n-C16:1CoA) + NAD+ → Acetyl-CoA + C5-tetradecanoyl-CoA + FADH2 + NADH  (cytosol)
   Genes: (fadE1 or fadE2 or Rv0215c or fadE4 or fadE5 or fadE6 or fadE7 or fadE9 or fadE10 or fadE12 or fadE13 or mbtN or fadE15 or fadE16 or fadE18 or fadE17 or fadE20 or fadE21 or fadE22 or fadE24 or fadE23 or fadE25 or fadE26 or fadE27 or fadE29 or fadE28 or fadE30 or fadE31 or fadE32 or fadE33 or fadE34 or fadE36 or fadE35 or fadE8 or fadE19) and (echA1 or echA2 or echA3 or echA4 or echA5 or echA7 or echA8 or echA9 or echA11 or echA10 or echA12 or echA13 or echA14 or echA15 or echA16 or echA17 or echA19 or echA20 or echA21 or echA6 or Rv3374 or echA18) and (fadB2 or fadB3 or fadB5 or fadB4) and (fadA2 or fadA3 or fadA5 or fadA6 or fadA4 or Rv0859)

3. FAD_16
   C5-tetradecanoyl-CoA + CoA + FAD + NAD+ → Acetyl-CoA + C3-dodecanoyl-CoA + FADH2 + NADH  (cytosol)
   Genes: (fadE1 or fadE2 or Rv0215c or fadE4 or fadE5 or fadE6 or fadE7 or fadE9 or fadE10 or fadE12 or fadE13 or mbtN or fadE15 or fadE16 or fadE18 or fadE17 or fadE20 or fadE21 or fadE22 or fadE24 or fadE23 or fadE25 or fadE26 or fadE27 or fadE29 or fadE28 or fadE30 or fadE31 or fadE32 or fadE33 or fadE34 or fadE36 or fadE35 or fadE8 or fadE19) and (echA1 or echA2 or echA3 or echA4 or echA5 or echA7 or echA8 or echA9 or echA11 or echA10 or echA12 or echA13 or echA14 or echA15 or echA16 or echA17 or echA19 or echA20 or echA21 or echA6 or Rv3374 or echA18) and (fadB2 or fadB3 or fadB5 or fadB4) and (fadA2 or fadA3 or fadA5 or fadA6 or fadA4 or Rv0859)

4. FAD_17
   C3-dodecanoyl-CoA + H2O → H+ + T2-dodecanoyl-CoA  (cytosol)
   Genes: (fadE1 or fadE2 or Rv0215c or fadE4 or fadE5 or fadE6 or fadE7 or fadE9 or fadE10 or fadE12 or fadE13 or mbtN or fadE15 or fadE16 or fadE18 or fadE17 or fadE20 or fadE21 or fadE22 or fadE24 or fadE23 or fadE25 or fadE26 or fadE27 or fadE29 or fadE28 or fadE30 or fadE31 or fadE32 or fadE33 or fadE34 or fadE36 or fadE35 or fadE8 or fadE19) and (echA1 or echA2 or echA3 or echA4 or echA5 or echA7 or echA8 or echA9 or echA11 or echA10 or echA12 or echA13 or echA14 or echA15 or echA16 or echA17 or echA19 or echA20 or echA21 or echA6 or Rv3374 or echA18) and (fadB2 or fadB3 or fadB5 or fadB4) and (fadA2 or fadA3 or fadA5 or fadA6 or fadA4 or Rv0859)

5. FAD_18
   3 H2O + T2-dodecanoyl-CoA → D2h-dodecanoyl-CoA  (cytosol)
   Genes: (fadE1 or fadE2 or Rv0215c or fadE4 or fadE5 or fadE6 or fadE7 or fadE9 or fadE10 or fadE12 or fadE13 or mbtN or fadE15 or fadE16 or fadE18 or fadE17 or fadE20 or fadE21 or fadE22 or fadE24 or fadE23 or fadE25 or fadE26 or fadE27 or fadE29 or fadE28 or fadE30 or fadE31 or fadE32 or fadE33 or fadE34 or fadE36 or fadE35 or fadE8 or fadE19) and (echA1 or echA2 or echA3 or echA4 or echA5 or echA7 or echA8 or echA9 or echA11 or echA10 or echA12 or echA13 or echA14 or echA15 or echA16 or echA17 or echA19 or echA20 or echA21 or echA6 or Rv3374 or echA18) and (fadB2 or fadB3 or fadB5 or fadB4) and (fadA2 or fadA3 or fadA5 or fadA6 or fadA4 or Rv0859)

6. FAD_19
   D2h-dodecanoyl-CoA + NAD+ → Dodecanoyl-CoA + NADH  (cytosol)
   Genes: (fadE1 or fadE2 or Rv0215c or fadE4 or fadE5 or fadE6 or fadE7 or fadE9 or fadE10 or fadE12 or fadE13 or mbtN or fadE15 or fadE16 or fadE18 or fadE17 or fadE20 or fadE21 or fadE22 or fadE24 or fadE23 or fadE25 or fadE26 or fadE27 or fadE29 or fadE28 or fadE30 or fadE31 or fadE32 or fadE33 or fadE34 or fadE36 or fadE35 or fadE8 or fadE19) and (echA1 or echA2 or echA3 or echA4 or echA5 or echA7 or echA8 or echA9 or echA11 or echA10 or echA12 or echA13 or echA14 or echA15 or echA16 or echA17 or echA19 or echA20 or echA21 or echA6 or Rv3374 or echA18) and (fadB2 or fadB3 or fadB5 or fadB4) and (fadA2 or fadA3 or fadA5 or fadA6 or fadA4 or Rv0859)

Genes: fadE1, fadE2, Rv0215c, fadE4, fadE5, fadE6, fadE7, fadE9, fadE10, fadE12, fadE13, mbtN, fadE15, fadE16, fadE18, fadE17, fadE20, fadE21, fadE22, fadE24, fadE23, fadE25, fadE26, fadE27, fadE29, fadE28, fadE30, fadE31, fadE32, fadE33, fadE34, fadE36, fadE35, fadE8, fadE19, echA1, echA2, echA3, echA4, echA5, echA7, echA8, echA9, echA11, echA10, echA12, echA13, echA14, echA15, echA16, echA17, echA19, echA20, echA21, echA6, Rv3374, echA18, fadB2, fadB3, fadB5, fadB4, fadA2, fadA3, fadA5, fadA6, fadA4, Rv0859